Target: IMPase 1
Class: enzyme
Family: Inositol monophosphatase
Genes: human IMPA1; mouse Impa1; rat Impa1

Ligands:
- Approved drug: Li+ (inhibitor, inhibition; pKi 3.5; human; PMID 1377913)